A human disease entry

Pathogens
Rickettsia prowazekii (epidemic louse-borne typhus)
Rickettsia typhi (murine flea-borne typhus)

Drugs
Tetracycline hydrochloride
Doxycycline
Doxycycline hyclate
Doxycycline calcium
Minocycline hydrochloride
Demeclocycline hydrochloride

The disease described above: Epidemic typhus
KEGG disease H00322
Category: Bacterial infectious disease

Epidemic typhus is caused by gram-negative rickettsia species in the typhus biogroup that are transmitted by infective louse and flea. The disease is widely distributed in tropical and subtropical areas. Most patients present with an acute febrile disease with constitutional symptom and maculopapular exanthema.

Classification
Human diseases in ICD-11 classification > 01 Certain infectious or parasitic diseases > Other bacterial diseases > Rickettsioses > 1C30  Typhus fever
Genome-based classification of infectious diseases > Bacterial infections > Infections caused by alpha proteobacteria

Comment
Vectors: Prediculus humanus (human body louse); Xenopsylla cheopis (rat flea) and Polyplax spinulos (rat louse)

Cross-references
ICD-11: 1C30
ICD-10: A75
MeSH: D014437 D014438
MedlinePlus: 001363

References
Rolain JM et al. Rickettsial infections--a threat to travellers? Curr Opin Infect Dis 17:433-7 (2004) doi:10.1097/00001432-200410000-00008
Jensenius M et al. Rickettsioses and the international traveler. Clin Infect Dis 39:1493-9 (2004) doi:10.1086/425365
Parola P et al. Tick- and flea-borne rickettsial emerging zoonoses. Vet Res 36:469-92 (2005) doi:10.1051/vetres:2005004
